Organism: Homo sapiens

Regulation collected from pathway and interaction resources:
- FOXP3 (Forkhead box protein P3) regulates transcription of [this gene product] [HTRIdb; PMID 20554955]

Intercellular roles and location: intracellular

Target: FSIP1
Identifier: Q8NA03
Protein name: Fibrous sheath-interacting protein 1